Kinetic measurements of one enzymatic reaction
Cryptococcus flavus: aldehyde reductase (EC 1.1.1.21). Source: Xylose reductase from the Basidiomycete fungus Cryptococcus flavus: purification, steady-state kinetic characterization, and detailed analysis of the substrate binding pocket using structure-activity relationships (PMID 12761304).
  - forward direction; rate law Michaelis-Menten; recombinant; pH 7, 25 °C; Km(2,2-Dimethylpropanal) 0.046 M, kcat/Km(2,2-Dimethylpropanal) 240 M^-1 s^-1, kcat 11 s^-1, concentration(NADPH) 0.00022 M

Reaction: H+ + NADPH + 2,2-Dimethylpropanal <-> NADP+ + 2,2-Dimethylpropanol (SABIO-RK)
MetaNetX Reaction: MNXR130067